# 4,21-Dehydrogeissoschizine <=> Cathenamine
KEGG reaction R05846

Equation
4,21-Dehydrogeissoschizine <=> Cathenamine

Compounds
- 4,21-Dehydrogeissoschizine (C03677, C21H23N2O3)
- Cathenamine (C11680, C21H22N2O3)

Substrate-product pairs
- 4,21-Dehydrogeissoschizine / Cathenamine (RC01606)

Pathways
- Indole alkaloid biosynthesis (map00901)
- Metabolic pathways (map01100)
- Biosynthesis of secondary metabolites (map01110)

Comment
- spontaneous(following EC3.2.1.105 or R03820+R05844+R05845+R05824
- reaction)
- Ref:1. J Biol Chem. 2000;275(5):3051-3056
